Pathway figure: Therapeutic strategies targeting NAMPT against stroke
Paper: Targeting NAMPT as a therapeutic strategy against stroke. Shu-Na Wang, et al. Stroke Vasc Neurol. 2019 Jun;4(2):83-89. PMC6613878, Figure 1
Automatic matches of the figure's words to Homo sapiens gene names (unchecked): NAMPT, CD38, NAPRT, NRK, SIRT1, PARP1, SIRT2, SIRT6, TSC2, MTOR, BAX

Caption: Therapeutic strategies targeting NAMPT against stroke. There are two ways to maintain the cellular NAD level in mammals: the de novo pathway from tryptophan and the salvage pathway from NAM, NR and NA with different catalysing enzymes. NAMPT is the rate-limiting enzyme of NAD synthesis in the salvage pathway, thereby influencing NAD-dependent enzymes and regulating cellular metabolism, mitochondrial biogenesis and the adaptive response to inflammatory, oxidative, proteotoxic and genotoxic stresses. Accumulating in-vitro and in-vivo studies indicate that NAMPT is a therapeutic target against stroke from five potential therapeutic strategies: NAMPT overexpression, recombinant NAMPT, NAMPT activators, NAMPT enzymatic product NMN, NMN precursors NR and NAM. In ischaemic stroke, targeting NAMPT can confer neuroprotection via regulating mitochondrial biogenesis, activating SIRT1, inhibiting PARP1 activity and mimicking IPC. And, NAMPT related treatment exerts biological function in EPCs and NSCs to promote neovascularization and neurogenesis after ischaemic stroke. Remarkably, there is positive evidence of NAMPT in ICH, wherein NMN treatment can attenuate brain injury by activating Nrf2/HO-1 signalling pathway in the mouse model of cICH, and protect BBB integrity and attenuate brain infarction and haemorrhage in the mouse model of tPA-ICH, indicating NAMPT mediated neuroprotection in ICH. These preclinical evidences indicate targeting NAMPT can be a promising choice for developing novel and effective therapeutic interventions against stroke. BBB, blood–brain barrier; cICH, collagenase-induced intracerebral haemorrhage; EPCs, endothelial progenitor cells; IPC, ischaemic preconditioning; NA, nicotinic acid; NAD, nicotinamide adenine dinucleotide; NAM, nicotinamide; NAMN, nicotinic acid mononucleotide; NAMPT, nicotinamide phosphoribosyltransferase; NAPRT, nicotinic acid phosphoribosyltransferase; NMN, nicotinamide mononucleotide; NMNAT, nicotinamide mononucleotide adenylyltransferase; NR, nicotinamide riboside; NRK, nicotinamide ribose kinase; NSCs, neural stem cells; PARPs, poly-ADP-ribose polymerases; QAPRT, quinolinate phosphoribosyltransferase; SIRTs, sirtuins; tPA-ICH, tPA-induced cerebral infarction haemorrhagic transformation.
